CD55: innate immunity interactions
Curated in InnateDB. Organism: Homo sapiens.

- CD14 physically associates with CD55 (physical association; CD14 DNA). fluorescent resonance energy transfer, monocyte, PMID 11745332